Complex: DUOX1-DUOXA1 dual oxidase complex
Organism: Mus musculus
Complex Portal accession: CPX-26646
Also called: DUOX1-DUOXA1 NADPH oxidase
Assembly: Heterotetramer

Calcium-dependent NADPH oxidase which catalyzes cross-membrane electron transfer resulting in the production of hydrogen peroxide (H2O2). Electrons are transferred from NADPH to FAD, then to a heme molecule on the cytoplasmic side of the membrane to Phe-1097 of DUOX1, and finally to the heme group on the extracellular side of the membrane where they react with oxygen. Required for the H2O2-dependent activity of thyroperoxidase (P07202) which catalyzes the three steps of thyroid hormone biosynthesis. May also have an antimicrobial role at mucosal surfases such as salivary glands in the trachea and play a role in wound response at the airway epithelium.

Properties: The complex appears to be a heterotetramer formed by a dimer of dimers, but may dissociate into an active dimer following a conformation change potentially induced by the binding of NADPH and/or FAD. The cytosolic DH domains (IPR000219) of DUOX1 are dynamically flexible and may be made rigid through dimerization or binding of calcium which enables effective electron transport from FAD to heme.

Gene Ontology: regulation of thyroid hormone generation (GO:2000609); NADPH oxidase complex (GO:0043020); hydrogen peroxide biosynthetic process (GO:0050665); NAD(P)H oxidase H2O2-forming activity (GO:0016174)

Components:
1. Duox1 (Dual oxidase 1, UniProt A2AQ92), 2 copies
2. calcium(2+) (CHEBI:29108), 4 copies
3. heme (CHEBI:30413), 4 copies
4. FAD(3-) (CHEBI:57692), 2 copies
5. Duoxa1 (Dual oxidase maturation factor 1, UniProt Q8VE49), 2 copies

EC: 1.6.3.1
Rhea reactions: RHEA:11264, RHEA:11260
PDB structures: 6WXR, 6WXU, 6WXV
EMDB maps: EMD-21963, EMD-21962, EMD-21964
Evidence: physical interaction evidence used in manual assertion (ECO:0000353); intact:EBI-27037540
References: PMID 25761904, PMID 32929281, PMID 33420071